Pathway figure: Human polyamine biosynthesis, metabolism and transport and the methionine salvage pathway
Paper: ATP13A3 and caveolin-1 as potential biomarkers for difluoromethylornithine-based therapies in pancreatic cancers. Meenu Madan, et al. Am J Cancer Res. 2016;6(6):1231-1252. PMC4937730, F1
Text mining of the figure suggests these Homo sapiens genes: SRM, AMD1, MTAP, SMS, CAV1, SLC3A2

Caption: Human polyamine biosynthesis, metabolism and transport and the methionine salvage pathway. Ornithine decarboxylase (ODC) converts ornithine to putrescine and then spermidine synthase (SRM) appends an aminopropyl fragment derived from decarboxylated S-adenosylmethionine (dc-SAM) to putrescine to form Spd. The dc-SAM is generated by the action of adenosylmethionine decarboxylase (AMD1) on SAM. Spermine synthase (SMS) performs a similar task with dc-SAM to convert Spd to spermine (Spm). Catabolic enzymes like spermidine/spermine acetyl transferase (SSAT) and polyamine oxidase (PAO) allow for back-conversion from the higher polyamines (Spd and Spm) to putrescine (Put) as well as the formation of N-acetylated polyamines for cell export (presumably via SLC3A2 as seen in colon cancer cells). Abbreviations: AMD1 (adenosylmethionine decarboxylase), AZ (antizyme), Cav-1 (caveolin-1), dc-SAM (decarboxy-S-adenosylmethionine), DFMO (difluoromethylornithine), MTA (5’-methylthioadenosine), MTAP (S-methyl-5’-thioadenosine phosphorylase), MTOB (methylthiooxobutyrate), MTR-1P (methylthioribulose phosphate), ODC (ornithine decarboxylase), PAO (polyamine oxidase), PTI (polyamine transport inhibitor), SAM (S-adenosyl-L-methionine), SLC3A2 (diamine exporter), SMS (spermine synthase), SRM (spermidine synthase), SSAT (spermidine/spermine acetyltransferase). Note: a direct back-conversion from Spm to Spd is possible via spermine oxidase (not shown).
